dictyoquinazol C
Sus scrofa, Comparative Toxicogenomics Database, MeSH C473160

Effects on cell and tissue processes:
- [deoxynivalenol affects regulation of metabolic process] which results in decreased abundance of dictyoquinazol C, in Serum (PMID 35307453)
